Organism: Homo sapiens (part 1 of 2)

Steps, following the curated links (steps without a link are placed after those that make their inputs), 43 in all:

1. activated thrombin (factor IIa) + thrombomodulin -> activated thrombin:thrombomodulin
Equation: FIIa [extracellular region] + THBD [plasma membrane] → activated thrombin:thrombomodulin [plasma membrane]
Activated thrombin (factor IIa) binds to thrombomodulin at the external face of the plasma membrane, forming a thrombin:thrombomodulin complex. In this complexed form, the activity of thrombin towards protein C is greatly increased, and as thrombomodulin is particularly abundant on the surfaces of endothelial cells, this association plays a major role in restricting clot formation.
Where:
  FIIa = complex of 6 Ca2+, F2(364-622), F2(315-363)
  activated thrombin:thrombomodulin = complex of activated thrombin (factor IIa), THBD
  activated thrombin (factor IIa) = complex of 6 Ca2+, F2(364-622), F2(315-363)
Evidence (PubMed): 22482044, 2538457, 26468766
Follows, from another pathway: FII -> FIIa + FII activation peptide (FVa:FXa catalyst)
Followed by: step 3

2. EPCR binds Protein C
Equation: PROCR [plasma membrane] + Protein C [extracellular region] → PROCR:Protein C [plasma membrane]
Negative regulators: PROCR(18-?):Activated protein C [extracellular region]
Physiological activation of protein C on the endothelial cell surface requires the binding of protein C to the endothelial protein C receptor PROCR (EPCR) as well as binding of thrombin to thrombomodulin (TM) (Stavenuiter et al. 2013). PROCR binding to protein C (Fukudome & Esmon 1994) augments by at least 5-fold the effect of thrombin-thrombomodulin on the rate of protein C activation (Stearns-Kurosawa et al. 1996, Taylor et al. 2001).
Where:
  Protein C = complex of 8xCbxE-3D-PROC(43-197), PROC(200-461)
  8xCbxE-3D-PROC(43-197): with L-gamma-carboxyglutamic acid at 71, L-gamma-carboxyglutamic acid at 68, L-gamma-carboxyglutamic acid at 67, L-gamma-carboxyglutamic acid at 62, L-gamma-carboxyglutamic acid at 61, L-gamma-carboxyglutamic acid at 58, L-gamma-carboxyglutamic acid at 56, L-gamma-carboxyglutamic acid at 49, (2S,3R)-3-hydroxyaspartic acid at 113
  PROCR:Protein C = complex of PROCR, Protein C
  PROCR(18-?):Activated protein C = complex of PROCR(18-?), Activated protein C
  Activated protein C = complex of 8xCbxE-3D-PROC(43-197), Ca2+, PROC(212-461)
Evidence (PubMed): 24741378, 7929370, 11238108, 8816778
Followed by: step 3

3. protein C -> activated protein C + protein C heavy chain activation peptide
Equation: PROCR:Protein C [plasma membrane] → PROC(200-211) [extracellular region] + PROCR:Activated protein C [plasma membrane]
Enzyme or catalyst: activated thrombin:thrombomodulin [plasma membrane], serine-type endopeptidase activity (active unit: activated thrombin (factor IIa)) (EC 3.4.21.-)
Activated by: Platelet Factor 4 [extracellular region]
Thrombin complexed with thrombomodulin at the endothelial cell surface cleaves the heavy chain of protein C, generating activated protein C and an activation peptide. The activation peptide has no known function.
Where:
  PROCR:Activated protein C = complex of Activated protein C, PROCR
  Platelet Factor 4 = any of PF4(32-101), PF4V1(31-104)
Evidence (PubMed): 15705565, 468991, 2538457
Followed by: step 4

4. Activated protein C is released from PROCR
Equation: PROCR:Activated protein C [plasma membrane] → Activated protein C [extracellular region] + PROCR [plasma membrane]
Activated protein C (APC) can either dissociate from PROCR to exert its anticoagulant activity, or remain bound to PROCR where it influences multiple direct cellular activities. Dissociation of APC from PROCR allows APC to associate with other cell membrane surface molecules, various microparticles, or lipoproteins (e.g., high-density lipoprotein). As an anticoagulant, APC cleaves the activated cofactors Va (fVa) and VIIIa (fVIIIa), yielding inactivated cofactors, fVi and fVIIIi. This proteolytic inactivation is enhanced by protein cofactors (e.g., protein S, factor V) and lipids cofactors (e.g., phosphatidylserine, cardiolipin, glucosylceramide, or HDL).
Evidence (PubMed): 17635713, 22477541, 17110453
Followed by: step 5

5. Activated protein C binds Protein S
Equation: Activated protein C [extracellular region] + 11xCbxE-PROS1 [plasma membrane] → Activated protein C:Protein S [plasma membrane]
Activated protein C binds to Protein S on appropriate cell surfaces where it inactivates factors Va and VIIIa.
Protein S is best known as a cofactor for the Activated protein C (APC)-catalyzed inactivation of factor Va (Walker 1980). Protein S must be membrane-bound to display this cofactor activity (Hackeng et al. 1993). Protein S binding brings the active site of APC closer to the phospholipid cell surface (Yegneswaran et al. 1999).
Where:
  11xCbxE-PROS1: with L-gamma-carboxyglutamic acid at 77, L-gamma-carboxyglutamic acid at 73, L-gamma-carboxyglutamic acid at 70, L-gamma-carboxyglutamic acid at 67, L-gamma-carboxyglutamic acid at 66, L-gamma-carboxyglutamic acid at 61, L-gamma-carboxyglutamic acid at 60, L-gamma-carboxyglutamic acid at 57, L-gamma-carboxyglutamic acid at 55, L-gamma-carboxyglutamic acid at 48, L-gamma-carboxyglutamic acid at 47
  Activated protein C:Protein S = complex of Activated protein C, 11xCbxE-PROS1
Evidence (PubMed): 8440691, 10026158, 6892911
Followed by: step 6

6. factor Va -> factor Vi
Equation: factor Va → F5(535-737) + factor Vi intermediate form
Takes place in: extracellular region
Enzyme or catalyst: Activated protein C:Protein S [plasma membrane], serine-type endopeptidase activity (active unit: Activated protein C) (EC 3.4.21.-)
Activated protein C (APC) cleaves peptide bonds in activated factor V (factor Va), converting it to an inactive form (factor Vi). APC proteolysis involves cleavage of the factor Va heavy chain at Arg-334 (306 if signal peptide is not included) and Arg-534 (506 with no signal peptide) (Nicolaes et al. 1985). Most factor Va molecules are initially cleaved at Arg-534, yielding a partially active intermediate, followed by complete inactivation through cleavage at Arg-334 (Kalafatis et al. 1994). Protein S stimulates the cleavage at Arg334 ~20-fold (Rosing et al. 1995) and also counteracts the protective effect of factor Xa on Arg534 cleavage (Norstrom et al. 2006). A mutation of the APC cleavage sites in Fv at Arg-534Gln a.k.a. FVLeiden is the most common identifiable hereditary risk factor for venous thrombosis among Caucasians (Camire 2011).
Protein S also enhances the APC-mediated inactivation of factor VIIIa (van de Poel et al. 2001). Protein S and factor V act as synergistic cofactors in the APC-mediated inactivation of factor VIIIa (Shen & Dahlback 1994, Somajo et al. 2014).
Where:
  factor Va = complex of Ca2+, F5(29-737), F5(1574-2224)
  factor Vi intermediate form = complex of F5(29-534), F5(1574-2224)
Evidence (PubMed): 21730834, 7499257, 2538457, 7989361, 7673148, 16935856
Followed by: step 7

7. Activated protein C cleaves Factor Va intermediate form for Factor Va
Equation: factor Vi intermediate form → factor Vi + F5(335-534)
Takes place in: extracellular region
Enzyme or catalyst: Activated protein C:Protein S [plasma membrane], serine-type endopeptidase activity (active unit: Activated protein C) (EC 3.4.21.-)
Protein C is best known for its anticoagulant activity, the proteolytic inactivation of FVa and FVIIIa on negatively charged phospholipid membranes. This is enhanced by cofactors protein S and FV (Rosing et al. 1995, Norstrom et al. 2006). Inactivation of FVa involves APC-mediated cleavages at Arg306 and Arg506. The rapid cleavage at Arg506 is kinetically favored over cleavage at Arg306, but results only in partial inactivation of FVa, whereas the slower cleavage at Arg306 results in a complete loss of FVa function (Kalafatis et al. 1994, Nicolaes et al. 1995). Protein S accelerates factor Va inactivation by selectively promoting the slow cleavage at Arg306 (Rosing et al. 1995). A mutation of the APC cleavage sites in FV Arg506Gln a.k.a. FVLeiden is the most common identifiable hereditary risk factor for venous thrombosis among Caucasians (Camire 2011). APC also has a role in the inactivation of FVIIIa (Regan et al. 1994). Similar to FVa inactivation, FVIIIa is cleaved by APC at Arg336 in the A1 subunit and at Arg562 in the A2 subunit, with either resulting in a complete loss of cofactor activity (O'Brien et al. 2000, Manithody et al. 2003). Both protein S and FV but not FVa enhance inactivation of FVIIIa by APC (O'Brien et al. 2000,57). By acting on FVa and FVIIIa Protein C down-regulates both primary and secondary thrombin formation, delaying clot formation and diminishing activation of TAFI, enhanced susceptibility of the clot to fibrinolysis, respectively. The latter effects of APC on secondary thrombin formation is sometimes referred to as APC’s profibrinolytic effect (Bajzar et al. 1996).
Where:
  factor Vi = complex of F5(29-334), F5(1574-2224)
Evidence (PubMed): 21730834, 8822928, 10688829, 7499257, 7989361, 7673148, 12595311, 8144529, 16935856

8. Activated protein C cleaves factor VIIIa
Equation: factor VIIIa → F8(582-640) + Inactivated factor VIII + F8(356-372)
Takes place in: extracellular region
Enzyme or catalyst: Activated protein C:Protein S [plasma membrane], serine-type endopeptidase activity (active unit: Activated protein C) (EC 3.4.21.-)
Activated by: F5
Activated Protein C (APC) is best known for its anticoagulant activity, the proteolytic inactivation of FVa and FVIIIa on negatively charged phospholipid membranes. This is enhanced by cofactors protein S and factor V (Rosing et al. 1995, Norstrom et al. 2006).
APC inactivates FVIIIa (Regan et al. 1994) with a mechanism similar to its inactivation of FVa. FVIIIa is cleaved by APC at Arg355 (336 if numbering excludes signal peptide) in the A1 subunit and at Arg581 (562 if numbering excludes signal peptide) in the A2 subunit (O'Brien et al. 2000, Manithody et al. 2003). The Arg355 cleavage is 6-fold faster than the Arg581 cleavage but does not fully inactivate factor VIIIa if dissociation of the A2 subunit is blocked (Gale et al. 2008). Protein S and Factor V (but not FVa) enhance the inactivation of FVIIIa by APC (O'Brien et al. 2000). Protein S and factor V both enhance cleavage at both sites, more so at Arg581 (Gale et al. 2008).
The A2 subunit of FVIIIa spontaneously dissociates, inactivating FVIIIa with a half-life of about 2 min (Fay et al. 1991).
By acting on FVa and FVIIIa Protein C down-regulates both primary and secondary thrombin formation, delaying clot formation and diminishing activation of TAFI, enhanced susceptibility of the clot to fibrinolysis, respectively. The latter effects of APC on secondary thrombin formation is sometimes referred to as APC’s profibrinolytic effect (Bajzar et al. 1996).
Where:
  factor VIIIa = complex of F8(1709-2351), F8(392-759), F8(20-391)
  Inactivated factor VIII = complex of F8(20-355), F8(1709-2351), F8(373-581)
Evidence (PubMed): 18424440, 8822928, 10688829, 7499257, 12595311, 8144529, 16935856, 1902833

9. Soluble PROCR binds activated protein C
Equation: PROCR(18-?) + Activated protein C → PROCR(18-?):Activated protein C
Takes place in: extracellular region
A soluble form of PROCR (sEPCR) fully retains the ability to bind Protein C and Activated protein C (Kurosawa et al. 1997). This form increases up to 5-fold in patients with sepsis or systemic lupus erythematosus (Kurosawa et al. 1998), either from vascular injury or through a regulated proteolytic release of soluble receptor (Gu et al. 2000). sEPCR inhibits protein C activation over large vessel endothelium in culture, reflecting competition between the soluble and cell surface forms of PROCR (Liaw et al. 2000).
Evidence (PubMed): 10681521, 10688825, 9218519, 11035113, 23202369, 9427734

10. SERPINA5 binds activated protein C
Equation: SERPINA5 + Activated protein C → SERPINA5:Activated protein C
Takes place in: extracellular region
Activated by: GAG [plasma membrane]
SERPINA5, also called Plasma serine protease inhibitor or Protein C inhibitor, inactivates serine proteases by binding irreversibly to their serine activation site. It is involved in the regulation of intravascular and extravascular proteolytic activities, promoting coagulation by inhibiting the anticoagulant complex Activated protein C (APC), but also acts as an anticoagulant factor by inhibiting blood coagulation factors such as prothrombin, factor XI, factor Xa, plasma kallikrein and fibrinolytic enzymes such as tissue- and urinary-type plasminogen activators. Its inhibitory activity is greatly enhanced in the presence of glycosaminoglycans (GAGs), heparin, thrombomodulin and phospholipids vesicles (Suzuki et al. 1985).
SERPINA5 inhibits activated protein C In the blood plasma and inhibits thrombin as part of the thrombin:thrombomodulin complex (Rezaie et al. 1995). On the other hand, PCI can also inhibit coagulation factors (Radtke et al. 2007). The SERPINA5:APC complex is a marker of thrombotic events (Kolbel et al. 2006), which suggests that despite low circulating SERPINA5 concentrations and rates of APC inhibition, its predominant role is procoagulatory (Li & Huntington 2008). This is due to the enhancing effect of GAGs, which line the vascular endothelium. Both SERPINA5 and APC bind to GAGs. The presence of heparin in vitro accelerates the maximal rate of inhibition by over 2000-fold (when accounting for dissociation constants) (Yang et al. 2002).
Where:
  SERPINA5:Activated protein C = complex of SERPINA5, Activated protein C
  GAG = glycosaminoglycan
Evidence (PubMed): 18974053, 16678686, 7592694, 11994010, 17059431, 6323392

11. Activated protein C:PROCR binds F2R
Equation: PROCR:Activated protein C + F2R(42-425) → PROCR:Activated protein C:F2R
Takes place in: plasma membrane
F2R (PAR1) mediates multiple cytoprotective effects of Activated protein C (APC) (Riewald et al. 2002, Griffin et al. 2007). In most, but not all, reported studies of APC’s beneficial effects on endothelial cells, the cellular receptors EPCR and F2R are required. These cytoprotective effects include anti-apoptotic activities, anti-inflammatory activities, protection of endothelial barrier functions, and favorable alteration of gene expression profiles. This paradigm in which EPCR-bound APC activates F2R to initiate signaling is consistent with many in vitro and in vivo data. Localization of APC signaling to caveolin-1-rich microdomains (caveolae) may help differentiate mechanisms for cytoprotective APC signaling versus proinflammatory thrombin signaling. Additional mechanisms for APC effects on cells may involve other receptors. These effects include APC anti-inflammatory effects on leukocytes or cytoprotective effects on dendritic cells and neurons. Other receptors may include F2RL2 (PAR3), various integrins e.g., Mac-1 (CD11b/CD18), Beta-1 integrins, Beta-3 integrins, S1P1, or the apolipoprotein E receptor 2 (LRP8) (Mosnier et al. 2007).
Where:
  PROCR:Activated protein C:F2R = complex of PROCR:Activated protein C, F2R(42-425)
Evidence (PubMed): 12052963, 17635713, 17110453

12. SERPINC1 binds heparan sulfate
Equation: SERPINC1 [extracellular region] + HSPGs [plasma membrane] → ATIII:HS [plasma membrane]
Antithrombin III, encoded by the SERPINC1 gene, is a serine protease inhibitor in plasma that inactivates thrombin and other proteases involved in blood clotting (e.g. factor Xa) resulting in an overall decrease in clotting ability (Holmer et al., 1986; Eriksson et al., 1995; van Boven & Lane 1997; Mushunje et al., 2003). Antithrombin III (SERPINC1) binds to membrane-associated glycosaminoglycans such as heparan sulfate on the surface of normal endothelial cells. This binding significantly increases the affinity of antithrombin III (SERPINC1) for thrombin (Holmer et al., 1986; Eriksson et al., 1995; Mushunje et al., 2003; Izaguirre et al., 2007, 2014; Van Walderveen et al., 2010; Atkinson et al., 2024; Olson et al., 2010).
Where:
  HSPGs = any of HS(1)-PGs, HS(2)-PGs, HS(3)-PGs, HS(4)-PGs, HS(5)-PGs, HS/HPIN-PGs
  HS(1)-PGs = any of HS(1)-AGRN, HS(1)-GPC1, HS(1)-GPC2, HS(1)-GPC3, HS(1)-GPC4, HS(1)-GPC5, HS(1)-GPC6, HS(1)-HSPG2, HS(1)-SDC1, HS(1)-SDC2, HS(1)-SDC3, HS(1)-SDC4
  HS(1)-AGRN: with O-xylosyl-L-serine
  HS(1)-GPC1: with O-xylosyl-L-serine
  HS(1)-GPC2: with O-xylosyl-L-serine
  HS(1)-GPC3: with O-xylosyl-L-serine
  HS(1)-GPC4: with O-xylosyl-L-serine
  HS(1)-GPC5: with O-xylosyl-L-serine
  HS(1)-GPC6: with O-xylosyl-L-serine
  HS(1)-HSPG2: with O-xylosyl-L-serine
  HS(1)-SDC1: with O-xylosyl-L-serine
  HS(1)-SDC2: with O-xylosyl-L-serine
  HS(1)-SDC3: with O-xylosyl-L-serine
  HS(1)-SDC4: with O-xylosyl-L-serine
  HS(2)-PGs = any of HS(2)-AGRN, HS(2)-GPC1, HS(2)-GPC2, HS(2)-GPC3, HS(2)-GPC4, HS(2)-GPC5, HS(2)-GPC6, HS(2)-HSPG2, HS(2)-SDC1, HS(2)-SDC2, HS(2)-SDC3, HS(2)-SDC4
  HS(2)-AGRN: with O-xylosyl-L-serine
  HS(2)-GPC1: with O-xylosyl-L-serine
  HS(2)-GPC2: with O-xylosyl-L-serine
  HS(2)-GPC3: with O-xylosyl-L-serine
  HS(2)-GPC4: with O-xylosyl-L-serine
  HS(2)-GPC5: with O-xylosyl-L-serine
  HS(2)-GPC6: with O-xylosyl-L-serine
  HS(2)-HSPG2: with O-xylosyl-L-serine
  HS(2)-SDC1: with O-xylosyl-L-serine
  HS(2)-SDC2: with O-xylosyl-L-serine
  HS(2)-SDC3: with O-xylosyl-L-serine
  HS(2)-SDC4: with O-xylosyl-L-serine
  HS(3)-PGs = any of HS(3)-AGRN, HS(3)-GPC1, HS(3)-GPC2, HS(3)-GPC3, HS(3)-GPC4, HS(3)-GPC5, HS(3)-GPC6, HS(3)-HSPG2, HS(3)-SDC1, HS(3)-SDC2, HS(3)-SDC3, HS(3)-SDC4
  HS(3)-AGRN: with O-xylosyl-L-serine
  HS(3)-GPC1: with O-xylosyl-L-serine
  HS(3)-GPC2: with O-xylosyl-L-serine
  HS(3)-GPC3: with O-xylosyl-L-serine
  HS(3)-GPC4: with O-xylosyl-L-serine
  HS(3)-GPC5: with O-xylosyl-L-serine
  HS(3)-GPC6: with O-xylosyl-L-serine
  HS(3)-HSPG2: with O-xylosyl-L-serine
  HS(3)-SDC1: with O-xylosyl-L-serine
  HS(3)-SDC2: with O-xylosyl-L-serine
  HS(3)-SDC3: with O-xylosyl-L-serine
  HS(3)-SDC4: with O-xylosyl-L-serine
  HS(4)-PGs = any of HS(4)-AGRN, HS(4)-GPC1, HS(4)-GPC2, HS(4)-GPC3, HS(4)-GPC4, HS(4)-GPC5, HS(4)-GPC6, HS(4)-HSPG2, HS(4)-SDC1, HS(4)-SDC2, HS(4)-SDC3, HS(4)-SDC4
  HS(4)-AGRN: with O-xylosyl-L-serine
  HS(4)-GPC1: with O-xylosyl-L-serine
  HS(4)-GPC2: with O-xylosyl-L-serine
  HS(4)-GPC3: with O-xylosyl-L-serine
  HS(4)-GPC4: with O-xylosyl-L-serine
  HS(4)-GPC5: with O-xylosyl-L-serine
  HS(4)-GPC6: with O-xylosyl-L-serine
  HS(4)-HSPG2: with O-xylosyl-L-serine
  HS(4)-SDC1: with O-xylosyl-L-serine
  HS(4)-SDC2: with O-xylosyl-L-serine
  HS(4)-SDC3: with O-xylosyl-L-serine
  HS(4)-SDC4: with O-xylosyl-L-serine
  HS(5)-PGs = any of HS(5)-AGRN, HS(5)-GPC1, HS(5)-GPC2, HS(5)-GPC3, HS(5)-GPC4, HS(5)-GPC5, HS(5)-GPC6, HS(5)-HSPG2, HS(5)-SDC1, HS(5)-SDC2, HS(5)-SDC3, HS(5)-SDC4
  HS(5)-AGRN: with O-xylosyl-L-serine
  HS(5)-GPC1: with O-xylosyl-L-serine
  HS(5)-GPC2: with O-xylosyl-L-serine
  HS(5)-GPC3: with O-xylosyl-L-serine
  HS(5)-GPC4: with O-xylosyl-L-serine
  HS(5)-GPC5: with O-xylosyl-L-serine
  HS(5)-GPC6: with O-xylosyl-L-serine
  HS(5)-HSPG2: with O-xylosyl-L-serine
  HS(5)-SDC1: with O-xylosyl-L-serine
  HS(5)-SDC2: with O-xylosyl-L-serine
  HS(5)-SDC3: with O-xylosyl-L-serine
  HS(5)-SDC4: with O-xylosyl-L-serine
  HS/HPIN-PGs = any of HS(6)-AGRN, HS(6)-GPC1, HS(6)-GPC2, HS(6)-GPC3, HS(6)-GPC4, HS(6)-GPC5, HS(6)-GPC6, HS(6)-HSPG2, HS(6)-SDC1, HS(6)-SDC2, HS(6)-SDC3, HS(6)-SDC4
  HS(6)-AGRN: with O-xylosyl-L-serine
  HS(6)-GPC1: with O-xylosyl-L-serine
  HS(6)-GPC2: with O-xylosyl-L-serine
  HS(6)-GPC3: with O-xylosyl-L-serine
  HS(6)-GPC4: with O-xylosyl-L-serine
  HS(6)-GPC5: with O-xylosyl-L-serine
  HS(6)-GPC6: with O-xylosyl-L-serine
  HS(6)-HSPG2: with O-xylosyl-L-serine
  HS(6)-SDC1: with O-xylosyl-L-serine
  HS(6)-SDC2: with O-xylosyl-L-serine
  HS(6)-SDC3: with O-xylosyl-L-serine
  HS(6)-SDC4: with O-xylosyl-L-serine
  ATIII:HS = complex of SERPINC1, HSPGs
Evidence (PubMed): 25331949, 3744129, 17875649, 39333740, 20685328, 7667822, 12907439, 20216984, 9241705
Followed by: step 13

13. activated thrombin (factor IIa) + SERPINC1:HS -> thrombin:SERPINC1:HS
Equation: FIIa [extracellular region] + ATIII:HS [plasma membrane] → thrombin:SERPINC1:HSPGs [plasma membrane]
Activated thrombin binds to the antithrombin III:heparin complex on the cell surface.
Where:
  thrombin:SERPINC1:HSPGs = complex of ATIII:HS, activated thrombin (factor IIa)
Evidence (PubMed): 12907439
Follows, from another pathway: FII -> FIIa + FII activation peptide (FVa:FXa catalyst)
Followed by: step 14

14. thrombin:antithrombin III:heparan sulfate -> thrombin:cleaved antithrombin III:heparan sulfate
Equation: thrombin:SERPINC1:HSPGs → thrombin:cleaved SERPINC1:HSPGs
Takes place in: plasma membrane
Enzyme or catalyst: thrombin:SERPINC1:HSPGs, serine-type endopeptidase activity (active unit: activated thrombin (factor IIa)) (EC 3.4.21.-)
Antithrombin III in the complex is cleaved by thrombin, thereupon undergoing a conformational change that stabilizes the thrombin:antithrombin III complex, trapping and inactivating the thrombin moiety.
Where:
  thrombin:cleaved SERPINC1:HSPGs = complex of HSPGs, activated thrombin (factor IIa), cleaved antithrombin III
  cleaved antithrombin III = complex of SERPINC1(426-464), SERPINC1(33-425)
Evidence (PubMed): 12907439
Followed by: step 15

15. thrombin:cleaved SERPINC1:HSPGs-> thrombin:cleaved SERPINC1 + HSPGs
Equation: thrombin:cleaved SERPINC1:HSPGs [plasma membrane] → HSPGs [plasma membrane] + thrombin:cleaved SERPINC1 [extracellular region]
The same conformational change that traps thrombin in its complex with cleaved antithrombin III also decreases the affinity of the latter for heparin, and the complex of cleaved antithrombin III and thrombin dissociates from the cell-bound heparin molecule.
Where:
  thrombin:cleaved SERPINC1 = complex of FIIa, cleaved SERPINC1
  cleaved SERPINC1 = complex of SERPINC1(426-464), SERPINC1(33-425)
Evidence (PubMed): 12907439

16. Factor IXa binds emicizumab
Equation: F9a [plasma membrane] + ACE910 (9744) [extracellular region] → factor IXa:emicizumab [plasma membrane]
Emicizumab (also known as ACE910, trade name Hemlibra) is a bispecific humanized monoclonal antibody that restores the function of missing activated clotting factor VIII (FVIII) by bridging activated FIX and FX to facilitate effective hemostasis in patients with hemophilia A (HEMA) (Sampei Z et al. 2013; Kitazawa T et al. 2017, 2020). Emicizumab recognizes the epidermal growth factor (EGF)-like domain 1 of FIX/FIXa with one arm and the EGF-like domain 2 of FX/FXa with the other arm (Kitazawa T et al. 2017). The FVIIIa-cofactor activity of emicizumab is thought to depend on phosphatidylserine-exposed phospholipid membrane (Kitazawa T et al. 2017).
Where:
  F9a = complex of HC-335-F9(227-461), 12xCbxE-3D-HC-C178-F9(47-191)
  HC-335-F9(227-461): with L-cystine (cross-link) at 335
  12xCbxE-3D-HC-C178-F9(47-191): with L-gamma-carboxyglutamic acid at 86, L-gamma-carboxyglutamic acid at 82, L-gamma-carboxyglutamic acid at 79, L-gamma-carboxyglutamic acid at 76, L-gamma-carboxyglutamic acid at 73, L-gamma-carboxyglutamic acid at 72, L-gamma-carboxyglutamic acid at 67, L-gamma-carboxyglutamic acid at 66, L-gamma-carboxyglutamic acid at 63, L-gamma-carboxyglutamic acid at 61, L-gamma-carboxyglutamic acid at 54, L-gamma-carboxyglutamic acid at 53, (2S,3R)-3-hydroxyaspartic acid at 110, L-cystine (cross-link) at 178
  factor IXa:emicizumab = complex of F9a, ACE910 (9744)
Evidence (PubMed): 23468998, 28451690, 30350119
Followed by: step 17

17. activation of factor X by emicizumab:IXa
Equation: 20 Ca2+ + factor X → factor Xa + F10(183-234)
Takes place in: extracellular region
Enzyme or catalyst: factor IXa:emicizumab [plasma membrane], serine-type endopeptidase activity (active unit: F9a) (EC 3.4.21.-)
In healthy individuals, coagulation factor VIII, in its activated form (FVIIIa), functions as a cofactor to the serine protease FIXa in converting the zymogen FX into its active enzyme form, FXa. Factors VIIIa and IXa assemble on cell surfaces to form the "tenase complex" (FVIIIa:FIXa), which efficiently catalyzes the activation of factor X. In vitro, negatively charged phospholipids provide a suitable surface, whereas, in the body, this role is fulfilled by the plasma membranes of activated platelets (Gilbert and Arena, 1996).
FVIII deficiency or dysfunction, known as hemophilia A (HA), is an X-linked inherited bleeding disorder caused by mutations in the F8 gene.
Emicizumab (also referred to as ACE910; trade name: Hemlibra) is a bispecific humanized monoclonal antibody designed to restore the cofactor function of activated FVIIIa under conditions of F8 deficiency. It achieves this by bridging activated FIXa and FX, thereby facilitating efficient FIXa-catalyzed FX activation in HA patients (Sampei Z et al., 2013; Kitazawa T et al., 2017). Emicizumab recognizes the epidermal growth factor (EGF)-like domain 1 of FIX/FIXa with one arm and the EGF-like domain 2 of FX/FXa with the other (Kitazawa T et al., 2017). The moderate binding affinity of emicizumab (KD values of 1.58, 1.52, 1.85, and 0.978 µM for FIX, FIXa, FX, and FXa, respectively) allows the release of resultant FXa from emicizumab, freeing it to participate in subsequent reactions within the coagulation cascade (Kitazawa T et al., 2017).
Importantly, emicizumab does not interfere with the activity of antithrombin (AT) or tissue factor pathway inhibitor (TFPI) in emicizumab-mediated coagulation reactions in vitro (Noguchi-Sasaki M et al., 2018). Moreover, activated protein C (APC) was shown to suppress thrombin generation in emicizumab-driven hemostasis through APC-mediated inactivation of factor Va (FVa) in plasma from HA patients (Yada K et al., 2018). These findings suggest that emicizumab does not disrupt the negative feedback regulation of coagulation mediated by AT, TFPI, or APC.
Where:
  factor X = complex of F10(183-488), 11xCbxE-3D-F10(41-179)
  11xCbxE-3D-F10(41-179): with L-gamma-carboxyglutamic acid at 79, L-gamma-carboxyglutamic acid at 72, L-gamma-carboxyglutamic acid at 69, L-gamma-carboxyglutamic acid at 66, L-gamma-carboxyglutamic acid at 65, L-gamma-carboxyglutamic acid at 60, L-gamma-carboxyglutamic acid at 59, L-gamma-carboxyglutamic acid at 56, L-gamma-carboxyglutamic acid at 54, L-gamma-carboxyglutamic acid at 47, L-gamma-carboxyglutamic acid at 46, (2S,3R)-3-hydroxyaspartic acid at 103
  factor Xa = complex of 20 Ca2+, 11xCbxE-3D-F10(41-179), F10(235-488)
Evidence (PubMed): 23468998, 30125997, 28451690, 31249933, 8626656

18. FXa binds SERPINC1:HS
Equation: factor Xa [extracellular region] + ATIII:HS [plasma membrane] → FXa:SERPINC1:HS [plasma membrane]
Enzyme or catalyst: ATIII:HS [plasma membrane], serine-type endopeptidase inhibitor activity (active unit: SERPINC1)
Activated factor Xa binds to the antithrombin III:heparan sulfate complex on the cell surface.
Where:
  FXa:SERPINC1:HS = complex of factor Xa, ATIII:HS
Evidence (PubMed): 25331949, 32780936, 16618121, 16619025, 12907439

19. TFPIα binds FV intermediate and protein S
Equation: TFPIα + 11xCbxE-PROS1 + FVa intermediate → TFPIα:FV intermediate:PROS1
Takes place in: extracellular region
This Reactome event shows the formation of the trimolecular complex TFPIα:FV intermediate:PROS1 in the plasma.
Tissue factor (TF) pathway inhibitor alpha (TFPIα), a secreted isoform of TFPI, regulates coagulation primarily by inhibiting the initiation phase of the coagulation cascade. TFPIα consists of three Kunitz-type protease inhibitor domains (K1, K2, and K3) and a basic C-terminal domain, each contributing to its anticoagulant function. The basic C-terminal domain of TFPIα interacts with the exposed acidic region (AR) of either the factor V (FV) intermediate form, generated by limited proteolysis of FV at Arg737 and Arg1046 during the initiation phase, or the natural splice FV isoform (FV-short), which is secreted at low concentrations and is constitutively active (Wood JP et al., 2013; Mast AE 2016; Petrillo T et al., 2021). Both FV intermediate and FV-short lack the basic region of the B domain, enabling high-affinity interaction between their AR and the basic C-terminal tail of TFPIα (Wood JP et al., 2013; Mast AE, 2015; Petrillo T et al., 2021; Mohammed BM et al., 2024). This interaction with TFPIα is thought to prevent cleavage of these FV species at Arg1573 (van Doorn P et al., 2017), thereby inhibiting their prothrombinase cofactor activity and limiting the assembly of the prothrombinase complex (FXa:FVa) during the initiation phase of coagulation. Fully activated FV (FVa), produced by proteolysis at Arg737, Arg1046, and Arg1573, lacks AR and is thus no longer subject to TFPIα-mediated inhibition (Bunce MW et al., 2013; Bos MHA & Camire RM, 2012; Mohammed BM et al., 2023, 2024). In addition to regulating prothrombinase activity, TFPIα inhibits the activity of factor VIIa (FVIIa) and factor Xa (FXa) within the heterotetrameric TFPIα:FXa:TF:FVIIa complex at the endothelial surface (reviewed by Broze GJ Jr. & Girard TJ, 2012; Maroney SA et al., 2013; Wood JP et al., 2014; Mast AE & Ruf W, 2022; Ahnström J et al., 2024). In this complex, the K1 and K2 domains of TFPIα bind and inhibit the protease activities of FVIIa and FXa, respectively (Baugh RJ et al., 1998; Peraramelli S et al., 2013, 2014; reviewed by Broze GJ Jr. & Girard TJ, 2012; Ahnström J et al., 2024). For optimal inhibition of FXa (and FVIIa), TFPIα relies on cofactors such as protein S (PROS1) and FV-short (and/or FV intermediate), which synergistically enhance TFPIα's anticoagulant function by forming a trimolecular complex TFPIα:FV intermediate:PROS1 that stabilizes TFPIα in plasma (Hackeng TM et al., 2006; Wood JP et al., 2014; Santamaria S et al., 2017; Dahlbäck B & Tran S 2022; Dahlbäck B et al., 2017, 2024; reviewed by Dahlbäck B 2023; Ahnström J et al., 2024). Protein S (PROS1), a vitamin K-dependent glycoprotein, interacts with the K3 domain of TFPIα (Ndonwi M et al., 2010; Reglińska-Matveyev N et al., 2013). The TFPIα:PROS1 interaction is significantly enhanced upon binding to phospholipid surfaces, which is mediated via the Gla domain of PROS1, facilitating the recruitment of TFPIα to the surfaces (Hackeng TM et al., 2006; Dahlbäck B et al., 2018).
Where:
  FVa intermediate = complex of Ca2+, F5(29-737), F5(1047-2224)
  TFPIα:FV intermediate:PROS1 = complex of TFPIα, 11xCbxE-PROS1, FVa intermediate
Evidence (PubMed): 27801970, 2271516, 16246254, 25163770, 24233490, 23839295, 23347185, 28420729, 20479289, 30046712, 36862974, 36746318, 38007061, 9468488, 24740810, 16488980, 26603155, 35279938, 39617184, 24014022, 22707727, 33376137, 22201743, 35247027, 24127605, 24620349, 39259668
Follows, from another pathway: Exocytosis of platelet alpha granule contents; factor V -> factor Va intermediate + factor V activation peptide (FXa catalyst); factor V -> factor Va intermediate + factor V activation peptide (thrombin catalyst)

20. TFPIα:FV intermediate:PROS1 binds TF:FVIIa:FXa
Equation: TFPIα:FV intermediate:PROS1 [extracellular region] + TF:FVIIa:FXa [plasma membrane] → TFPIα:FV inremediate:PROS1:TF:FVIIa:FXa [plasma membrane]
During the initiation phase of coagulation, the secreted isoform of tissue factor (TF) pathway inhibitor (TFPI), TFPIα, inhibits the activities of factor Xa (FXa) and factor VIIa (FVIIa) within the heterotetrameric TFPIα:FXa:TF:FVIIa complex at the endothelial surface (reviewed by Broze GJ Jr. & Girard TJ, 2012; Maroney SA et al., 2013; Wood JP et al., 2014; Mast AE & Ruf W, 2022; Ahnström J et al., 2024). In this complex, the Kunitz-type protease inhibitor domain 2 (K2) of TFPIα initially binds and inhibits FXa through the formation of an encounter complex, which is subsequently stabilized via structural isomerization. Subsequently, the K1 domain of TFPIα binds to FVIIa, inhibiting the activity of the TF:FVIIa complex. Inhibition of TF:FVIIa requires the prior formation of the TFPI:FXa complex (Baugh RJ et al., 1998; Peraramelli S et al., 2013, 2014; reviewed by Broze GJ Jr. & Girard TJ, 2012; Ahnström J et al., 2024). For optimal inhibitory effects on FXa (and FVIIa), TFPIα relies on cofactors such as protein S (PROS1) and factor V (FV)-short (and/or FV intermediate). Both the FV intermediate form, generated by limited proteolysis of FV at Arg737 and Arg1046 during the initiation phase, and the natural splice FV isoform (FV-short), secreted at low concentrations, possess an exposed acidic region (AR) that interacts with the basic C-terminal tail of TFPIα (Wood JP et al., 2013). This interaction not only stabilizes TFPIα protein levels in plasma, but also inhibits the prothrombinase cofactor activity of FV, essential for the conversion of prothrombin to thrombin. Protein S (PROS1), a vitamin K-dependent glycoprotein, interacts with the K3 domain of TFPIα. The TFPIα:PROS1 interaction is significantly enhanced upon binding to phospholipid surfaces. The surface binding is mediated by the Gla domain of PROS1, facilitating the recruitment of TFPIα to these surfaces. Together, TFPIα, protein S (PROS1) and truncated FV species form a trimolecular inhibitory complex, TFPIα:FV intermediate:PROS1 (or TFPIα:FV-short:PROS1), which significantly enhances TFPIα's anticoagulant function. In vivo studies confirm the essential roles of protein S (PROS1) and FV-short as cofactors for optimal TFPIα function.
This Reactome event shows the binding of the inhibitory TFPIα:FV intermediate:PROS1 complex to the membrane-bound TF:FVIIa:FXa complex where TFPIα interacts with FXa and FVIIa to limit their procoagulant activities.
Concizumab, a humanized monoclonal antibody, targets the K2 domain of TFPI, preventing its interaction with FXa and thereby restoring thrombin generation (Hilden I et al., 2012; reviewed by Petersen LC, 2012).
Where:
  TF:FVIIa:FXa = complex of FXa, TF:F7a
  FXa = complex of F10(235-488), 20 Ca2+, 11xCbxE-3D-F10(41-179)
  TF:F7a = complex of PalmC, 2HC-F3, factor VIIa
  PalmC, 2HC-F3: with S-palmitoyl-L-cysteine at 277, L-cystine (cross-link) at 218
  factor VIIa = complex of 10xCbxE-F7, Ca2+, F7(213-466)
  10xCbxE-F7: with L-gamma-carboxyglutamic acid at 95, L-gamma-carboxyglutamic acid at 89, L-gamma-carboxyglutamic acid at 86, L-gamma-carboxyglutamic acid at 85, L-gamma-carboxyglutamic acid at 80, L-gamma-carboxyglutamic acid at 79, L-gamma-carboxyglutamic acid at 76, L-gamma-carboxyglutamic acid at 74, L-gamma-carboxyglutamic acid at 67, L-gamma-carboxyglutamic acid at 66
  TFPIα:FV inremediate:PROS1:TF:FVIIa:FXa = complex of TFPIα:FV intermediate:PROS1, TF:FVIIa:FXa
Evidence (PubMed): 9468488, 2271516, 16246254, 25163770, 35279938, 23839295, 22405586, 23347185, 12835228, 22563084, 22201743, 30046712, 24127605, 24620349, 22144186, 39259668
Follows, from another pathway: FVII is activated within TF:FVII:FXa; TF:FVIIa converts FX to FXa

21. SERPINA10 binds PROZ
Equation: SERPINA10 + 13xCbxE-PROZ → ZPI:PROZ
Takes place in: extracellular region
This Reactome event shows the interaction between Protein Z (PROZ) and Z-dependent protease inhibitor (ZPI or SERPINA10).
PROZ, a vitamin K-dependent cofactor, enhances the inhibition of membrane-associated factor Xa (FXa) by ZPI, encoded by the SERPINA10 gene (Huang X et al., 2008, 2010, 2019). In plasma, PROZ circulates bound to ZPI (SERPINA10) (Tabatabai A et al., 2001). Structural and kinetic studies revieled that PROZ tightly binds SERPINA10 through ionic and hydrophobic interactions with Kd values in the nanomolar range (Wei Z et al., 2009; Huang X et al., 2010, 2015). The interaction between PROZ and SERPINA10 is mediated by binding of the PROZ's C-terminal pseudo-catalytic domain to charged surfaced residues of SERPINA10 (Rezaie AR et al., 2008; Huang X et al., 2010; Qureshi SH et al., 2014). The epidermal growth factor-like domain 2 (EGF2) of PROZ may also contribute to the binding to SERPINA10 (Qureshi SH et al., 2014; Huang X et al., 2012). SERPINA10 is also activated by heparin inducing conformational changes that antagonize PROZ binding (Huang X et al., 2022).
Where:
  13xCbxE-PROZ: with L-gamma-carboxyglutamic acid at 47, L-gamma-carboxyglutamic acid at 48, L-gamma-carboxyglutamic acid at 51, L-gamma-carboxyglutamic acid at 55, L-gamma-carboxyglutamic acid at 57, L-gamma-carboxyglutamic acid at 60, L-gamma-carboxyglutamic acid at 61, L-gamma-carboxyglutamic acid at 66, L-gamma-carboxyglutamic acid at 67, L-gamma-carboxyglutamic acid at 70, L-gamma-carboxyglutamic acid at 73, L-gamma-carboxyglutamic acid at 75, L-gamma-carboxyglutamic acid at 80
  ZPI:PROZ = complex of SERPINA10, 13xCbxE-PROZ
Evidence (PubMed): 25713144, 30918026, 18502758, 18768472, 35551912, 19528533, 22786881, 24960590, 11341501, 20427285
Followed by: step 22

22. SERPINA10:PROZ binds FXa
Equation: ZPI:PROZ [extracellular region] + Va:Xa [plasma membrane] → ZPI:FXa:FVa [plasma membrane]
This Reactome event shows the association of the inhibitory SERPINA10:PROZ complex with FXa:FVa to prevent excessive coagulation.
Protein Z (PROZ), a vitamin K-dependent plasma protein, functions as a cofactor for protein Z-dependent protease inhibitor (ZPI, encoded by the SERPINA10 gene), enhancing ZPI-mediated inhibition of activated factor Xa (FXa) on phospholipid membranes (Han X et al., 2000; Rezaie AR et al., 2008; Huang X et al., 2010, 2019; Dayer MR, 2012). In plasma, PROZ circulates tightly bound to SERPINA10 (Tabatabai A et al., 2001). The SERPINA10:PROZ complex associates with the cell surface in a calcium-dependent manner through the interaction of the N-terminal γ-carboxyglutamic acid (Gla) domain of PROZ with phospholipid membranes (Han X et al., 2000; Huang X et al., 2008, 2010; Wei Z et al., 2009). The Gla domain of PROZ may also interact with the Gla domain of the FXa light chain (Rezaie AR et al., 2008). The C-terminal pseudo-catalytic domain of PROZ interacts with SERPINA10 (ZPI), facilitating association between SERPINA10 and FXa on the cell surface (Rezaie AR et al., 2008; Huang X et al., 2010; 2012; Qureshi SH et al., 2014). The reactive center loop (RCL) of SERPINA10 binds to the active site of FXa, forming a serpin-protease complex in which FXa is trapped as an acyl-enzyme intermediate (Rezaie AR et al., 2005; Chandrasekaran V. et al., 2009; Huang X et al., 2008, 2010 ). However, this trapping does not completely abrogate the catalytic activity of FXa, allowing FXa to cleave SERPINA10 at P1 (Y408) site (Han X et al., 2000; Huang X et al., 2008; 2010). PROZ significantly accelerates FXa inhibition by SERPINA10, forming a ternary complex (Huang X et al., 2010; Dayer MR 2012), from which PROZ may dissociate following FXa binding (Huang X et al., 2008, 2015). SERPINA10 effectively inhibits both free FXa and FVa-bound FXa within the prothrombinase complex, although inhibition of the latter occurs at a slower rate (Han X et al., 2000; Huang X et al., 2010, 2019).
Where:
  Va:Xa = complex of factor Va, FXa
  ZPI:FXa:FVa = complex of SERPINA10, 13xCbxE-PROZ, Va:Xa
Evidence (PubMed): 19172319, 30918026, 18502758, 22786881, 20427285, 22536522, 11049983, 25713144, 18768472, 16079143, 19528533, 24960590, 11341501

23. SERPINC1 binds SERPINC1 activators
Equation: SERPINC1 activators [plasma membrane] + SERPINC1 [extracellular region] → SERPINC1:SERPINC1 activators [plasma membrane]
The human gene SERPINC1 produces antithrombin III, the most important serine protease inhibitor in plasma that regulates the blood coagulation cascade (van Boven & Lane 1997). Antithrombin III binds to membrane-associated low molecular weight heparins (LMWHs) and their derivatives (SERPINC1 activators) on the surface of normal endothelial cells. This binding increases the affinity of antithrombin III for thrombin approximately 1000-fold, inactivating thrombin and other proteases involved in blood clotting (e.g. factor Xa) and resulting in an overall decrease in clotting ability (Holmer et al. 1986, Eriksson et al. 1995, Mushunje et al. 2003).
The Covid-19 pandemic is an infection caused by the SARS-CoV-2 coronavirus. Severe cases of this infection can lead to acute respiratory distress syndrome and coagulation changes leading to a higher risk of thrombosis, especially pulmonary embolism (Susen et al. 2020). LMWHs may play a role as potential attachment factors for SARS-CoV-2 (Tandon et al. 2020), potentially reducing the incidence and/or severity of thrombosis (Marietta et al. 2020).
Where:
  SERPINC1 activators = any of dalteparin, danaparoid, enoxaparin, fondaparinux, heparin, tinzaparin
  dalteparin = dalteparin [Guide to Pharmacology:6803]
  danaparoid = danaparoid [Guide to Pharmacology:6804]
  enoxaparin = enoxaparin [Guide to Pharmacology:6811]
  fondaparinux = fondaparinux [Guide to Pharmacology:6819]
  heparin = heparin [Guide to Pharmacology:4214]
  tinzaparin = tinzaparin [Guide to Pharmacology:6846]
  SERPINC1:SERPINC1 activators = complex of SERPINC1 activators, SERPINC1
Evidence (PubMed): 3744129, 32577638, 32560658, 32281926, 7667822, 12907439, 9241705
Followed by: step 24

These steps make up the pathway: Regulation of clotting cascade
Reactome R-HSA-9769739